Organism: Pseudomonas aeruginosa PAO1
Location: Cytoplasmic
General function: cellular protein metabolic process, translation
Specific function: structural constituent of ribosome, nucleic acid binding, RNA binding

Protein: 30S ribosomal protein S13 (rpsM, PA4241)